Organism: Homo sapiens
Source: iPTMnet

Substrates (phosphorylation sites) (1):
- PDHA1 (pyruvate dehydrogenase E1 subunit alpha 1): S232 (PRO); S293 (PRO); S300 (PRO); PMID 11485553, 19341700, 7782287

Enzyme: PR:Q15118
